Carbapenem biosynthesis: steps and enzymes across species

Class: Antibiotic biosynthesis. Curated in 1 organisms.

Members:
- Carbapenam-3-carboxylate synthase (EC 6.3.3.6), 1 protein: (2S,5S)-5-carboxymethylproline + ATP = (3S,5S)-carbapenam-3-caboxylate + AMP + diphosphate + H(+)
- Carboxymethylproline synthase (EC 2.3.1.226), 1 protein: (S)-1-pyrroline-5-carboxylate + malonyl-CoA + H2O + H(+) = (2S,5S)-5-carboxymethylproline + CO2 + CoA
- Carbapenem antibiotics biosynthesis protein CarD, 1 protein
